MNXR148797: CMP-N-acetylneuraminate:beta-D-galactosyl-1,4-N-acetyl-beta-D--glucosamine alpha-2,6-N-acetylneuraminyltransferase

Reaction: CMP + H(+) + N-acetyl-alpha-neuraminyl-(2->6)-beta-D-galactosyl-(1->4)-N-acetyl-beta-D-glucosamine = CMP-N-acetyl-beta-neuraminate + N-acetyllactosamine
Mass and charge balanced.
Compounds:
- CMP (MNXM1103302; chebi:60377), C9H12N3O8P, charge -2, SMILES NC1=NC(=O)N([C@@H]2O[C@H](COP(=O)([O-])[O-])[C@@H](O)[C@H]2O)C=C1
- H(+) (MNXM1; mnx:PROTON), H, charge 1, SMILES [H+]
- N-acetyl-alpha-neuraminyl-(2->6)-beta-D-galactosyl-(1->4)-N-acetyl-beta-D-glucosamine (MNXM4461; chebi:60040), C25H41N2O19, charge -1, SMILES CC(=O)N[C@@H]1[C@@H](O)[C@H](O[C@@H]2O[C@H](CO[C@]3(C(=O)[O-])C[C@H](O)[C@@H](NC(C)=O)[C@H]([C@H](O)[C@H](O)CO)O3)[C@H](O)[C@H](O)[C@H]2O)[C@@H](CO)O[C@H]1O
- CMP-N-acetyl-beta-neuraminate (MNXM1103953; chebi:57812), C20H29N4O16P, charge -2, SMILES CC(=O)N[C@H]1[C@H]([C@H](O)[C@H](O)CO)O[C@](OP(=O)([O-])OC[C@H]2O[C@@H](N3C=CC(N)=NC3=O)[C@H](O)[C@@H]2O)(C(=O)[O-])C[C@@H]1O
- N-acetyllactosamine (MNXM729847; chebi:16153), C14H25NO11, charge 0, SMILES CC(=O)N[C@@H]1[C@@H](O)[C@H](O[C@@H]2O[C@H](CO)[C@H](O)[C@H](O)[C@H]2O)[C@@H](CO)O[C@H]1O
EC numbers: 2.4.3.1 (beta-galactoside alpha-(2,6)-sialyltransferase); 2.4.99.1 (Transferred entry: 2.4.3.1)

The same reaction in each source database:
- KEGG R04532 (CMP-N-acetylneuraminate:beta-D-galactosyl-1,4-N-acetyl-beta-D--glucosamine alpha-2,6-N-acetylneuraminyltransferase): CMP-N-acetylneuraminate + N-Acetyllactosamine <=> CMP + alpha-N-Acetylneuraminyl-2,6-beta-D-galactosyl-1,4-N-acetyl-beta-D-glucosamine
- Rhea 11836: N-acetyllactosamine + CMP-N-acetyl-beta-neuraminate = N-acetyl-alpha-neuraminyl-(2->6)-beta-D-galactosyl-(1->4)-N-acetyl-beta-D-glucosamine + CMP + H(+)
- ModelSEED rxn03124 (CMP-N-acetylneuraminate:beta-D-galactosyl-1,4-N-acetyl-beta-D--glucosamine alpha-2,6-N-acetylneuraminyltransferase; CMP-N-acetylneuraminate:beta-D-galactosyl-(1->4)-N-acetyl-beta-D-glucosamine alpha-(2->6)-N-acetylneuraminyltransferase; CMP-N-acetylneuraminate:beta-D-galactosyl-1,4-N-acetyl-beta-D--; CMP-N-acetylneuraminate:beta-D-galactosyl-1,4-N-acetyl-beta-D-glucosamine alpha-2,6-N-acetylneuraminyltransferase; R04532; beta-galactoside alpha-2,6-sialyltransferase; glucosamine alpha-2,6-N-acetylneuraminyltransferase): CMP-N-acetylneuraminate + N-Acetyllactosamine = CMP + H+ + alpha-N-Acetylneuraminyl-2,6-beta-D-galactosyl-1,4-N-acetyl-beta-D- glucosamine
